Organisms with evidence: Arabidopsis thaliana, Solanum lycopersicum, Arabidopsis lyrata
Source: MetaCyc

Reaction steps:
1. S-adenosyl-L-methionine + salicylate => methylsalicylate + S-adenosyl-L-homocysteine (EC 2.1.1.274)
   enzyme: S-adenosyl-L-methionine:salicylic acid carboxymethyltransferase [Arabidopsis thaliana], encoded by BSMT1 (At3g11480); activated by alamethicin, (-)-methyl jasmonate
   enzyme: S-adenosyl-L-methionine:salicylic acid carboxymethyltransferase, gene not recorded (protein AlBSMT1 subunit)
   enzyme: salicylate 1-O-methyltransferase [Solanum lycopersicum], encoded by SAMT1 (B5TVE1)
   enzyme: salicylate 1-O-methyltransferase [Arabidopsis lyrata], encoded by BSMT1

Genes (2): BSMT1, SAMT1

Pathway name: methylsalicylate biosynthesis

Identifier: PWY18C3-22
Pathway class: Salicylate Biosynthesis
Part of: superpathway of methylsalicylate metabolism
Linked pathways: methylsalicylate -> methylsalicylate degradation -> phenylpropanoid volatiles glycoconjugation (tomato); salicylate -> salicylate biosynthesis III
Expected taxonomic range: Magnoliopsida
Expected taxonomic range: Magnoliopsida
